Organism: Homo sapiens
Source: PhosphoSitePlus regulatory sites

Modified sites with a known effect (1):
- S143 phosphorylation: QDLRNSLsLSEIEKL | domain Arf | function: protein stabilization; molecular association, regulation; ubiquitination; intracellular localization | process: cell motility, induced | protein binding: HYPK (induced) | note: inhibits ubiquitination | PMID 35857868

Protein: ARL4A (ARF like GTPase 4A)
Protein type: G protein, monomeric; G protein, monomeric, ARF; Nucleolus
UniProt: P40617
